glutamate degradation I

Organism: Saccharomyces cerevisiae S288C
Source: YeastPathways SGD 22.5

Identifier: GLUDEG-I-PWY-1
Pathway class: 4-Aminobutanoate Degradation; L-glutamate Degradation
References: PMID 11031268

Summary:
In S. cerevisiae, the main pathway for glutamate degradation is catalyzed by the glutamate dehydrogenase encoded by GDH2 [PMID 1975578]. However, glutamate can also by degraded into gamma-aminobutyrate (GABA) by the glutamate decarboxylase Gad1p and then converted into succinate by the enzymes encoded by UGA1 and UGA2 [PMID 11031268]. Glutamate degradation by this pathway and expression of its genes have been shown to be important for oxidative stress tolerance. Conditions of oxidative stress elevate the transcript levels of GAD1 and UGA2 [PMID 11031268]. UGA1 and UGA2 expression is also upregulated in the presence of GABA which is mediated by the transcriptional activators Uga3p and Uga35p/Dal81p [PMID 3888627], [PMID 2653828]. These transcription factors bind to upstream activation sites in the promoters of GABA-regulated genes known as the UAS-GABA [PMID 12235130], [PMID 2653838]. Regulation of Gad1p is suggested to be linked to calcium levels as the protein is able to bind calmodulin [PMID 11031268]. S. cerevisiae cells in which this pathway is blocked are more sensitive to oxidative stress and can no longer grow on GABA as their sole nitrogen source [PMID 11031268], [PMID 3888627]].

Reactions in order:
1. H+ + L-glutamate => CO2 + 4-aminobutanoate (EC 4.1.1.15; GLUTDECARBOX-RXN)
   enzyme: glutamate decarboxylase, encoded by GAD1 (YMR250W); evidence: experimental, PMID 11031268
2. 2-oxoglutarate + 4-aminobutanoate => L-glutamate + succinate semialdehyde (EC 2.6.1.19; GABATRANSAM-RXN)
   enzyme: gamma-aminobutyrate transaminase, encoded by UGA1 (YGR019W); cofactors: pyridoxal 5'-phosphate; evidence: experimental, PMID 3888627, 17355287
3. succinate semialdehyde + NAD(P)+ + H2O => NAD(P)H + succinate + 2 H+ (EC 1.2.1.16; RXN0-5293)
   enzyme: succinate semialdehyde dehydrogenase, encoded by UGA2 (YBR006W); Km NAD(P)+ 450 µM, succinate semialdehyde 17 µM; evidence: experimental, PMID 3888627

Genes (3): GAD1, UGA1, UGA2
